(Gal)3 (GlcNAc)5 (Man)3 (Neu5Ac)3
KEGG glycan G01668

Properties:
- Mass: 2880.6
- Composition: (Gal)3 (GlcNAc)5 (Man)3 (Neu5Ac)3

Cross-references:
- CCSD
- GlyTouCan: G14438ZT
- JCGGDB: JCGG-STR008889
